MNXR163119: reaction in the MetaNetX namespace

Reaction: (S)-3-Hydroxytetradecanoyl-CoA (MNXM1093328) = Trans tetradec-2-enoyl-coa (MNXM1094329) + H2O (WATER)
Not balanced or not checked.

The same reaction in each source database:
- BiGG TTH: (S)-3-Hydroxytetradecanoyl-CoA = H2O H2O + Trans tetradec-2-enoyl-coa
